TREX2: pathway-derived functional interactions
Reactome functional interaction network. Organism: Homo sapiens.

- TREX2 is acted on by [activation, same complex] CDK4.
- TREX2 is acted on by [activation, same reaction] HUS1, RAD1, RAD17, RAD9A.
- TREX2 is functionally linked, without direction, to [same complex] ATR.
- TREX2 is functionally linked, without direction, to [same reaction] BRCA1, BRCA2, JAK2, MDM2, NBN, RBBP8, RPA1.